Regulator: FBLN1 (fibulin 1)
Organism: Homo sapiens
Source: CollecTRI2
Regulator class: other regulator or complex
Content: signed links from curated resources and from text mining of abstracts (ExTRI2); counts in brackets are statements of an increase or a decrease

Activated targets (3):
- FBLN1 (fibulin 1): GOA; PMID 25834989
- FN1 (fibronectin 1): GOA; PMID 25834989
- HSPG2 (heparan sulfate proteoglycan 2): GOA; PMID 25834989
